Pathway figure: Schematic drawing of the efferent signaling pathway of the inflammatory reflex in the context of the cholinergic system in immune cells
Paper: Expression and Function of the Cholinergic System in Immune Cells. Takeshi Fujii, et al. Front Immunol. 2017;8:1085. PMC5592202, Figure 5
Text mining of the figure suggests these Homo sapiens genes: SLURP1, ICAM1, ICAM2, MYD88, CD4, CHAT, CA4, CA1, CDA

Caption: Schematic drawing of the efferent signaling pathway of the inflammatory reflex in the context of the cholinergic system in immune cells. ChAT+ T cell interaction with antigen peptides loaded on MHC class II on dendritic cells (DCs) or macrophages via the TCR/CD3 complex, CD80/CD86 (B7) co-stimulatory molecules with CD28, and ICAM-1/ICAM-2 with LFA-1, increases the synthesis and release of ACh from T cells [see a review by Fujii et al. ()]. Inflammatory mediators induce the release of the positive allosteric α7 nAChR ligand SLURP-1 from SP/CGRP-containing sensory fibers. Efferent inflammatory reflex signaling via the vagus nerve may also induce released SLURP-1 from SP+/CGRP+ fibers in the spleen. This released SLURP-1, as well as SLURP-1 released from CD205+ mature DCs, potentiates the action of ACh from ChAT+ CD4+ T cells at α7 nAChRs on macrophages, thereby suppressing synthesis and release of tumor necrosis factor (TNF)-α. The model proposed here is from reviews by Kawashima et al. () and Fujii et al. (). Green rectangles depict SLURP-1. Red ellipses depict acetylcholine. AcCoA, acetyl coenzyme A; ICAM-1, intercellular adhesion molecule-1; ICAM-2, intercellular adhesion molecule-2; LFA-1, lymphocyte function-associated antigen-1; LPS, lipopolysaccharide; MHC II, major histocompatibility complex class II; SLURP-1, secreted lymphocyte antigen-6/urokinase-type plasminogen activator receptor-related peptide-1; TCR, T cell receptor; TLR, toll-like receptor.
